GNAZ (Homo sapiens): relations recorded in PhosphoSitePlus

GNAZ has its phosphorylation controlled by PAK1 [PMID 8429024, 9166747, 10531372]; PRKCA [PMID 8429024, 9166747, 10531372, 10686433].
GNAZ has its state changed by PRKCA [PMID 1939224, 2502548, 7559455, 8429024, 8647866, 9166747 and 2 more].